Complex: Nav1.3 voltage-gated sodium channel complex, SCN3B-SCN4B variant
Organism: Homo sapiens
Complex Portal accession: CPX-8663
Assembly: Heterotrimer

Voltage-gated sodium (Nav) channel required for the initiation and transmission of electrical impulses and carries Na+ inward across an excitable membrane. SNCA3 channels are found primarily in the central nervous system and are involved in neuronal development, hormone secretion and pain perception.

Properties: The heterotrimeric channel consists of a single pore-forming alpha subunit, a non-covalently linked beta1 or beta3 subunit, and a covalently disulfide-linked beta2 or beta4 subunit. The alpha-subunit has 24 transmembrane segments organized into four domains, each of which contains 6 segments (S1-S6). The first four segments (S1-S4) of each domain form the voltage-sensor domain, and S5, S6 and the pore-loop between them form the central pore through which Na+ ions travel down their electrochemical gradient..The intracellular ends of the four pore-lining S6 helices form an activation gate at the intracellular surface of the membrane whilst the loop connecting domains III and IV forms an inactivation gate.

Gene Ontology: voltage-gated sodium channel complex (GO:0001518); voltage-gated sodium channel activity (GO:0005248); membrane depolarization during action potential (GO:0086010)

Components:
SCN4B (Sodium channel regulatory subunit beta-4, UniProt Q8IWT1), 1 copy
SCN3A (Sodium channel protein type 3 subunit alpha, UniProt Q9NY46), 1 copy
SCN3B (Sodium channel regulatory subunit beta-3, UniProt Q9NY72), 1 copy

Disease: An autosomal dominant form of epilepsy characterized by focal seizures arising from different cortical regions, including the temporal, frontal, parietal, and occipital lobes. Seizure types commonly include temporal lobe epilepsy, frontal lobe epilepsy, and nocturnal frontal lobe epilepsy. Some patients may have intellectual disability or autism spectrum disorders. Seizure onset usually occurs in the first or second decades, although later onset has been reported, and there is phenotypic variability within families. A subset of patients have structural brain abnormalities. Penetrance of the disorder is incomplete. FFEVF4 is characterized by onset of focal seizures in the first years of life. [MONDO:0054776].; A form of epileptic encephalopathy, a heterogeneous group of severe early-onset epilepsies characterized by refractory seizures, neurodevelopmental impairment, and poor prognosis. Development is normal prior to seizure onset, after which cognitive and motor delays become apparent. DEE62 is characterized by onset of seizures in the first year of life [MONDO:0033371].
Rhea reactions: RHEA:34963
Reactome: R-HSA-443632
Evidence: biological system reconstruction evidence based on paralogy evidence used in manual assertion (ECO:0005546)
References: PMID 22473783, PMID 22992729